# merozoite surface protein 4
KEGG ortholog K13841
Symbol: MSP4

[Pathways]
- Malaria (map05144)
